Relations of Homo sapiens NEK2 in HumanCyc, through Pathway Commons
These relations were computed from reaction records, so a cited paper may support only one of the underlying steps.

NEK2 catalyses a step that follows the step catalysed by OGA [PMID 11788610].